One subsystem of iCN718, a genome-scale metabolic model of Acinetobacter baumannii AYE: 1 reaction and 2 genes.

reaction | equation | compartment | EC | gene rule | PMID
Cytosine transport in via proton symport | Cytosine [extracellular space] + H+ [extracellular space] → Cytosine [cytosol] + H+ [cytosol] | several | - | ABAYE_RS11780 or ABAYE_RS10915 | -

Genes: ABAYE_RS11780, ABAYE_RS10915

Subsystem: CT transport